Reaction class: C1a-C2b:*-C6a:C1c-C2b; C1c-C2b:O1a-*:C1a+C1b-C2b+C1b
KEGG reaction class RC01102 (atom-type changes at the reaction centre, the different atoms and the matched atoms)

Substrate-product pairs
gamma-Oxalocrotonate / 4-Hydroxy-2-oxopentanoate

Reactions
gamma-Oxalocrotonate + H2O <=> 4-Hydroxy-2-oxopentanoate + CO2 (R04223)

Pathways
Benzoate degradation (rn00362)
Dioxin degradation (rn00621)
Metabolic pathways (rn01100)
Microbial metabolism in diverse environments (rn01120)
